Gluconeogenesis in Mesomycoplasma hyopneumoniae (strain J / ATCC 25934 / NCTC 10110) (Mycoplasma hyopneumoniae)

Class: Carbohydrate biosynthesis

Member: Glucose-6-phosphate isomerase, gene pgi (MHJ_0532), UniProt Q4A9F3, EC 5.3.1.9
  alpha-D-glucose 6-phosphate = beta-D-fructose 6-phosphate [RHEA:11816]
  Location: Cytoplasm
  Function: Catalyzes the reversible isomerization of glucose-6-phosphate to fructose-6-phosphate.
  Evidence for the pathway: by sequence model
Member: Triosephosphate isomerase, gene tpiA (MHJ_0099), UniProt Q4AAM8, EC 5.3.1.1
  D-glyceraldehyde 3-phosphate = dihydroxyacetone phosphate [RHEA:18585]
  Location: Cytoplasm
  Function: Involved in the gluconeogenesis. Catalyzes stereospecifically the conversion of dihydroxyacetone phosphate (DHAP) to D-glyceraldehyde-3-phosphate (G3P).
  Evidence for the pathway: by sequence model
